Calcium signaling pathways and their effects on the calcium responsive percentage of chondrocytes
Spontaneous calcium signaling of cartilage cells: from spatiotemporal features to biophysical modeling. Yilu Zhou, et al. FASEB J. 2019 Apr;33(4):4675-4687. PMC6436646, Figure 2

Calcium signaling pathways and their effects on the calcium responsive percentage of chondrocytes. A) Ten treatment groups were designed to understand the roles of several essential pathways in the spontaneous calcium signaling of in situ chondrocytes. The pathways include extracellular Ca2+ source, intracellular ER calcium store, purinoceptors, mechanosensitive channel, TRPV4 channel, T-type VGCC (T-VGCC) and L-type VGCC (L-VGCC), and intercellular gap junctions on plasma membrane. The corresponding antagonist of each pathway is listed in black. Length scales of the components involved in calcium signaling are listed at the bottom for reference. B–D) Responsive percentage of in situ chondrocytes, defined as the number of cells with spontaneous [Ca2+]i peaks divided by the total number of cells in the recorded fluorescent videos. Responsive percentages of the antagonist-treated samples and their corresponding controls are compared in each plot. Data are shown as means + sd with data points overlapped. ***P < 0.001.

Candidate Homo sapiens genes, from OCR of the figure and alias matching: TRPV4, SAMD9L, CTRL
